A drug

Properties
* Formula: C21H26N2O5
* Exact mass: 386.1842
* Mol weight: 386.44

Efficacy
* Bronchodilator, beta2-Adrenergic receptor agonist

Targets
* ADRB2

Pathways of the targets
* Calcium signaling pathway (hsa04020)
* cAMP signaling pathway (hsa04024)
* Neuroactive ligand-receptor interaction (hsa04080)

Metabolism
* Enzyme: CYP2C9, CYP2C8, UGT2B7, UGT1A1, UGT1A7, UGT1A9

Class
* Cardiovascular agent
* DG01456  Adrenergic receptor agonist
* DG01455  beta-Adrenergic receptor agonist
* DG01452  beta2-Adrenergic receptor agonist
* Metabolizing enzyme substrate
* DG02918  CYP2C8 substrate
* DG01642  CYP2C9 substrate
* DG02924  UGT substrate
* DG03183  UGT1A1 substrate
* DG03185  UGT1A7 substrate
* DG03188  UGT1A9 substrate
* DG03190  UGT2B7 substrate

The drug described above: Olodaterol (USAN/INN)
KEGG drug D10145
Also called: Striverdi respimat (TN)

Classification
* Anatomical Therapeutic Chemical (ATC) classification > R RESPIRATORY SYSTEM > R03 DRUGS FOR OBSTRUCTIVE AIRWAY DISEASES > R03A ADRENERGICS, INHALANTS > R03AC Selective beta-2-adrenoreceptor agonists > R03AC19 Olodaterol
* Drug groups > Cardiovascular agent > DG01456  Adrenergic receptor agonist > DG01455  beta-Adrenergic receptor agonist > DG01452  beta2-Adrenergic receptor agonist > DG01058  Olodaterol
* Drug groups > Metabolizing enzyme substrate > DG02918  CYP2C8 substrate > DG01058  Olodaterol
* Drug groups > Metabolizing enzyme substrate > DG01642  CYP2C9 substrate > DG01058  Olodaterol
* Drug groups > Metabolizing enzyme substrate > DG02924  UGT substrate > DG03183  UGT1A1 substrate > DG01058  Olodaterol
* Drug groups > Metabolizing enzyme substrate > DG02924  UGT substrate > DG03185  UGT1A7 substrate > DG01058  Olodaterol
* Drug groups > Metabolizing enzyme substrate > DG02924  UGT substrate > DG03188  UGT1A9 substrate > DG01058  Olodaterol
* Drug groups > Metabolizing enzyme substrate > DG02924  UGT substrate > DG03190  UGT2B7 substrate > DG01058  Olodaterol
* Target-based classification of drugs > G Protein-coupled receptors > Rhodopsin family > Adrenaline > ADRB2
* Drug metabolizing enzymes and transporters [br08309.html] > Drug metabolizing enzymes

Comment
* Phenethylamine derivative
* ATC code: R03AC19
* Chemical structure group: DG01058
* Product (DG01058): D10020<US>
* Product (mixture): D10744<JP/US>

Cross-references
* CAS: 868049-49-4
* PubChem: 135626863
* PDB-CCD: DZQ[PDBj]
* LigandBox: D10145
